# PU.1-associated protein complex
Organism: Mus musculus
Source: CORUM 5.0

Subunits:
1. Ceacam1
2. H2bc1
3. Mecp2
4. Ncl
5. Spi1